Diabetes-induced oxidative stress mediates upregulation of RhoA/Rho kinase pathway and hypercontractility of gastric smooth muscle
Diabetes-induced oxidative stress mediates upregulation of RhoA/Rho kinase pathway and hypercontractility of gastric smooth muscle. Sunila Mahavadi, et al. PLoS One. 2017;12(7):e0178574. PMC5497948, F8

In smooth muscle, activation of RhoA by contractile agonist causes stimulation of Rho kinase activity and Rho kinase-dependent phosphorylation of MYPT1 resulting in inhibition of MLCP activity and increase in MLC20 phosphorylation and muscle contraction. In diabetic smooth muscle, oxidative stress causes upregulation of RhoA/Rho kinase pathway and hypercontraction. The decrease in miR-133a expression in response to oxidative stress leads to an increase in RhoA expression, Rho kinase activity, MYPT1 phosphorylation and muscle contraction.

Automatic matches of the figure's words to Mus musculus gene names (unchecked): Rho, Rhoa, Nox4
